Mlx (MGI:MGI:108398)
Organism: Mus musculus
Type: Gene Ontology causal activity model

Annotated activities:
- Mlx acts causally upstream of or within nucleocytoplasmic transport [direct assay: PMID 12446771]
- Mlx has protein binding; input Mlxip [physical interaction: PMID 12446771]
Other statements:
- Mlx (located in cytoplasm) [direct assay: PMID 12446771]
- Mlx (located in nucleus) [direct assay: PMID 12446771]